A mathematical model (Strongylocentrotus purpuratus)

128. GENE_P_Ficolin_transcription: GENE_P_Ficolin [cell] => mRNA_P_Ficolin [cell]
   modifiers: PROTEIN_P_Ets1 [cell] (raises the rate), PROTEIN_P_Hnf6 [cell] (raises the rate), PROTEIN_P_Hex [cell] (raises the rate), PROTEIN_P_Erg [cell] (raises the rate)
   rate = k_PROTEIN_Ets1 * PROTEIN_P_Ets1 / (c_PROTEIN_Ets1 + PROTEIN_P_Ets1) + k_PROTEIN_Hnf6 * PROTEIN_P_Hnf6 / (c_PROTEIN_Hnf6 + PROTEIN_P_Hnf6) + k_PROTEIN_Hex * PROTEIN_P_Hex / (c_PROTEIN_Hex + PROTEIN_P_Hex) + k_PROTEIN_Erg * PROTEIN_P_Erg / (c_PROTEIN_Erg + PROTEIN_P_Erg)
   with k_PROTEIN_Ets1 = 1, c_PROTEIN_Ets1 = 1, k_PROTEIN_Hex = 1, c_PROTEIN_Hex = 1, k_PROTEIN_Erg = 1, c_PROTEIN_Erg = 1, k_PROTEIN_Hnf6 = 1, c_PROTEIN_Hnf6 = 1
129. GENE_P_FoxA_transcription: GENE_P_FoxA [cell] => mRNA_P_FoxA [cell]
   modifiers: PROTEIN_P_GataE [cell] (raises the rate), PROTEIN_P_nBTCF [cell] (raises the rate), PROTEIN_P_Otx [cell] (raises the rate), PROTEIN_P_Bra [cell] (raises the rate), PROTEIN_P_Tgif [cell] (raises the rate), PROTEIN_P_GroTFC [cell] (lowers the rate), PROTEIN_P_FoxA [cell] (lowers the rate)
   rate = (k_PROTEIN_GataE * PROTEIN_P_GataE / (c_PROTEIN_GataE + PROTEIN_P_GataE) + k_PROTEIN_nBTCF * PROTEIN_P_nBTCF / (c_PROTEIN_nBTCF + PROTEIN_P_nBTCF) + k_PROTEIN_Otx * PROTEIN_P_Otx / (c_PROTEIN_Otx + PROTEIN_P_Otx) + k_PROTEIN_Bra * PROTEIN_P_Bra / (c_PROTEIN_Bra + PROTEIN_P_Bra) + k_PROTEIN_Tgif * PROTEIN_P_Tgif / (c_PROTEIN_Tgif + PROTEIN_P_Tgif)) * k_PROTEIN_GroTFC * c_PROTEIN_GroTFC / (c_PROTEIN_GroTFC + PROTEIN_P_GroTFC) * k_PROTEIN_FoxA * c_PROTEIN_FoxA / (c_PROTEIN_FoxA + PROTEIN_P_FoxA)
   with k_PROTEIN_GroTFC = 1, c_PROTEIN_GroTFC = 1, k_PROTEIN_FoxA = 1, c_PROTEIN_FoxA = 1, k_PROTEIN_nBTCF = 1, c_PROTEIN_nBTCF = 1, k_PROTEIN_Tgif = 1, c_PROTEIN_Tgif = 1, k_PROTEIN_Bra = 1, c_PROTEIN_Bra = 1, k_PROTEIN_Otx = 1, c_PROTEIN_Otx = 1, k_PROTEIN_GataE = 1, c_PROTEIN_GataE = 1
130. GENE_P_FoxB_transcription: GENE_P_FoxB [cell] => mRNA_P_FoxB [cell]
   modifiers: PROTEIN_P_Alx1 [cell] (raises the rate), PROTEIN_P_Ets1 [cell] (raises the rate), PROTEIN_P_TBr [cell] (raises the rate), PROTEIN_P_Dri [cell] (raises the rate), PROTEIN_P_FoxB [cell] (lowers the rate)
   rate = (k_PROTEIN_Alx1 * PROTEIN_P_Alx1 / (c_PROTEIN_Alx1 + PROTEIN_P_Alx1) + k_PROTEIN_Ets1 * PROTEIN_P_Ets1 / (c_PROTEIN_Ets1 + PROTEIN_P_Ets1) + k_PROTEIN_TBr * PROTEIN_P_TBr / (c_PROTEIN_TBr + PROTEIN_P_TBr) + k_PROTEIN_Dri * PROTEIN_P_Dri / (c_PROTEIN_Dri + PROTEIN_P_Dri)) * k_PROTEIN_FoxB * c_PROTEIN_FoxB / (c_PROTEIN_FoxB + PROTEIN_P_FoxB)
   with k_PROTEIN_Ets1 = 1, c_PROTEIN_Ets1 = 1, k_PROTEIN_Dri = 1, c_PROTEIN_Dri = 1, k_PROTEIN_TBr = 1, c_PROTEIN_TBr = 1, k_PROTEIN_FoxB = 1, c_PROTEIN_FoxB = 1, k_PROTEIN_Alx1 = 1, c_PROTEIN_Alx1 = 1
131. GENE_P_FoxN23_transcription: GENE_P_FoxN23 [cell] => mRNA_P_FoxN23 [cell]
   modifier: PROTEIN_P_nBTCF [cell] (raises the rate)
   rate = k_PROTEIN_nBTCF * PROTEIN_P_nBTCF / (c_PROTEIN_nBTCF + PROTEIN_P_nBTCF)
   with k_PROTEIN_nBTCF = 1, c_PROTEIN_nBTCF = 1
132. GENE_P_FoxO_transcription: GENE_P_FoxO [cell] => mRNA_P_FoxO [cell]
   modifiers: PROTEIN_P_Ets1 [cell] (raises the rate), PROTEIN_P_Hex [cell] (raises the rate), PROTEIN_P_Tgif [cell] (raises the rate), PROTEIN_P_Erg [cell] (raises the rate)
   rate = k_PROTEIN_Ets1 * PROTEIN_P_Ets1 / (c_PROTEIN_Ets1 + PROTEIN_P_Ets1) + k_PROTEIN_Hex * PROTEIN_P_Hex / (c_PROTEIN_Hex + PROTEIN_P_Hex) + k_PROTEIN_Tgif * PROTEIN_P_Tgif / (c_PROTEIN_Tgif + PROTEIN_P_Tgif) + k_PROTEIN_Erg * PROTEIN_P_Erg / (c_PROTEIN_Erg + PROTEIN_P_Erg)
   with k_PROTEIN_Ets1 = 1, c_PROTEIN_Ets1 = 1, k_PROTEIN_Hex = 1, c_PROTEIN_Hex = 1, k_PROTEIN_Erg = 1, c_PROTEIN_Erg = 1, k_PROTEIN_Tgif = 1, c_PROTEIN_Tgif = 1
133. GENE_P_FvMo_transcription: GENE_P_FvMo [cell] => mRNA_P_FvMo [cell]
   modifiers: PROTEIN_P_Gcm [cell] (raises the rate), PROTEIN_P_GataE [cell] (raises the rate)
   rate = k_PROTEIN_Gcm * PROTEIN_P_Gcm / (c_PROTEIN_Gcm + PROTEIN_P_Gcm) + k_PROTEIN_GataE * PROTEIN_P_GataE / (c_PROTEIN_GataE + PROTEIN_P_GataE)
   with k_PROTEIN_GataE = 1, c_PROTEIN_GataE = 1, k_PROTEIN_Gcm = 1, c_PROTEIN_Gcm = 1
134. GENE_P_GataC_transcription: GENE_P_GataC [cell] => mRNA_P_GataC [cell]
   modifiers: PROTEIN_P_GataE [cell] (raises the rate), PROTEIN_P_Hnf6 [cell] (raises the rate), PROTEIN_GCM [cell] (raises the rate), PROTEIN_P_GataC [cell] (lowers the rate)
   rate = (k_PROTEIN_GataE * PROTEIN_P_GataE / (c_PROTEIN_GataE + PROTEIN_P_GataE) + k_PROTEIN_Hnf6 * PROTEIN_P_Hnf6 / (c_PROTEIN_Hnf6 + PROTEIN_P_Hnf6) + k_PROTEIN_GCM * PROTEIN_GCM / (c_PROTEIN_GCM + PROTEIN_GCM)) * k_PROTEIN_GataC * c_PROTEIN_GataC / (c_PROTEIN_GataC + PROTEIN_P_GataC)
   with k_PROTEIN_GataC = 1, c_PROTEIN_GataC = 1, k_PROTEIN_GCM = 1, c_PROTEIN_GCM = 1, k_PROTEIN_GataE = 1, c_PROTEIN_GataE = 1, k_PROTEIN_Hnf6 = 1, c_PROTEIN_Hnf6 = 1
135. GENE_P_GataE_transcription: GENE_P_GataE [cell] => mRNA_P_GataE [cell]
   modifiers: PROTEIN_P_Otx [cell] (raises the rate), PROTEIN_P_SuHN [cell] (raises the rate), PROTEIN_P_Hox [cell] (lowers the rate)
   rate = (k_PROTEIN_Otx * PROTEIN_P_Otx / (c_PROTEIN_Otx + PROTEIN_P_Otx) + k_PROTEIN_SuHN * PROTEIN_P_SuHN / (c_PROTEIN_SuHN + PROTEIN_P_SuHN)) * k_PROTEIN_Hox * c_PROTEIN_Hox / (c_PROTEIN_Hox + PROTEIN_P_Hox)
   with k_PROTEIN_Otx = 1, c_PROTEIN_Otx = 1, k_PROTEIN_Hox = 1, c_PROTEIN_Hox = 1, k_PROTEIN_SuHN = 1, c_PROTEIN_SuHN = 1
136. GENE_P_Gcad_transcription: GENE_P_Gcad [cell] => mRNA_P_Gcad [cell]
   modifiers: PROTEIN_P_UbiqGcad [cell] (raises the rate), PROTEIN_P_Snail [cell] (lowers the rate)
   rate = k_PROTEIN_UbiqGcad * PROTEIN_P_UbiqGcad / (c_PROTEIN_UbiqGcad + PROTEIN_P_UbiqGcad) * k_PROTEIN_Snail * c_PROTEIN_Snail / (c_PROTEIN_Snail + PROTEIN_P_Snail)
   with k_PROTEIN_Snail = 1, c_PROTEIN_Snail = 1, k_PROTEIN_UbiqGcad = 1, c_PROTEIN_UbiqGcad = 1
137. GENE_P_Gcm_transcription: GENE_P_Gcm [cell] => mRNA_P_Gcm [cell]
   modifiers: PROTEIN_P_nBTCF [cell] (raises the rate), PROTEIN_P_SuHN [cell] (raises the rate), PROTEIN_P_Gcm [cell] (raises the rate), PROTEIN_P_GroTCF [cell] (lowers the rate), PROTEIN_P_FoxA [cell] (lowers the rate), PROTEIN_P_Alx1 [cell] (lowers the rate)
   rate = (k_PROTEIN_nBTCF * PROTEIN_P_nBTCF / (c_PROTEIN_nBTCF + PROTEIN_P_nBTCF) + k_PROTEIN_SuHN * PROTEIN_P_SuHN / (c_PROTEIN_SuHN + PROTEIN_P_SuHN) + k_PROTEIN_Gcm * PROTEIN_P_Gcm / (c_PROTEIN_Gcm + PROTEIN_P_Gcm)) * k_PROTEIN_GroTCF * c_PROTEIN_GroTCF / (c_PROTEIN_GroTCF + PROTEIN_P_GroTCF) * k_PROTEIN_FoxA * c_PROTEIN_FoxA / (c_PROTEIN_FoxA + PROTEIN_P_FoxA) * k_PROTEIN_Alx1 * c_PROTEIN_Alx1 / (c_PROTEIN_Alx1 + PROTEIN_P_Alx1)
   with k_PROTEIN_FoxA = 1, c_PROTEIN_FoxA = 1, k_PROTEIN_nBTCF = 1, c_PROTEIN_nBTCF = 1, k_PROTEIN_Alx1 = 1, c_PROTEIN_Alx1 = 1, k_PROTEIN_GroTCF = 1, c_PROTEIN_GroTCF = 1, k_PROTEIN_SuHN = 1, c_PROTEIN_SuHN = 1, k_PROTEIN_Gcm = 1, c_PROTEIN_Gcm = 1
138. GENE_P_Gelsolin_transcription: GENE_P_Gelsolin [cell] => mRNA_P_Gelsolin [cell]
   modifier: PROTEIN_P_Bra [cell] (raises the rate)
   rate = k_PROTEIN_Bra * PROTEIN_P_Bra / (c_PROTEIN_Bra + PROTEIN_P_Bra)
   with k_PROTEIN_Bra = 1, c_PROTEIN_Bra = 1
139. GENE_P_HesC_transcription: GENE_P_HesC [cell] => mRNA_P_HesC [cell]
   modifiers: PROTEIN_P_UbiqHesC [cell] (raises the rate), PROTEIN_P_Pmar1 [cell] (lowers the rate)
   rate = k_PROTEIN_UbiqHesC * PROTEIN_P_UbiqHesC / (c_PROTEIN_UbiqHesC + PROTEIN_P_UbiqHesC) * k_PROTEIN_Pmar1 * c_PROTEIN_Pmar1 / (c_PROTEIN_Pmar1 + PROTEIN_P_Pmar1)
   with k_PROTEIN_UbiqHesC = 1, c_PROTEIN_UbiqHesC = 1, k_PROTEIN_Pmar1 = 1, c_PROTEIN_Pmar1 = 1
140. GENE_P_Hex_transcription: GENE_P_Hex [cell] => mRNA_P_Hex [cell]
   modifiers: PROTEIN_P_Tgif [cell] (raises the rate), PROTEIN_P_Ets1 [cell] (raises the rate), PROTEIN_P_Erg [cell] (raises the rate)
   rate = k_PROTEIN_Tgif * PROTEIN_P_Tgif / (c_PROTEIN_Tgif + PROTEIN_P_Tgif) + k_PROTEIN_Ets1 * PROTEIN_P_Ets1 / (c_PROTEIN_Ets1 + PROTEIN_P_Ets1) + k_PROTEIN_Erg * PROTEIN_P_Erg / (c_PROTEIN_Erg + PROTEIN_P_Erg)
   with k_PROTEIN_Ets1 = 1, c_PROTEIN_Ets1 = 1, k_PROTEIN_Erg = 1, c_PROTEIN_Erg = 1, k_PROTEIN_Tgif = 1, c_PROTEIN_Tgif = 1
141. GENE_P_Hnf6_transcription: GENE_P_Hnf6 [cell] => mRNA_P_Hnf6 [cell]
   modifier: PROTEIN_P_UbiqHnf6 [cell] (raises the rate)
   rate = k_PROTEIN_UbiqHnf6 * PROTEIN_P_UbiqHnf6 / (c_PROTEIN_UbiqHnf6 + PROTEIN_P_UbiqHnf6)
   with k_PROTEIN_UbiqHnf6 = 1, c_PROTEIN_UbiqHnf6 = 1
142. GENE_P_Hox_transcription: GENE_P_Hox [cell] => mRNA_P_Hox [cell]
   modifiers: PROTEIN_P_Blimp1 [cell] (raises the rate), PROTEIN_P_nBTCF [cell] (raises the rate), PROTEIN_P_Eve [cell] (raises the rate), PROTEIN_P_Otx [cell] (raises the rate), PROTEIN_P_GroTCF [cell] (lowers the rate)
   rate = (k_PROTEIN_Blimp1 * PROTEIN_P_Blimp1 / (c_PROTEIN_Blimp1 + PROTEIN_P_Blimp1) + k_PROTEIN_nBTCF * PROTEIN_P_nBTCF / (c_PROTEIN_nBTCF + PROTEIN_P_nBTCF) + k_PROTEIN_Eve * PROTEIN_P_Eve / (c_PROTEIN_Eve + PROTEIN_P_Eve) + k_PROTEIN_Otx * PROTEIN_P_Otx / (c_PROTEIN_Otx + PROTEIN_P_Otx)) * k_PROTEIN_GroTCF * c_PROTEIN_GroTCF / (c_PROTEIN_GroTCF + PROTEIN_P_GroTCF)
   with k_PROTEIN_GroTCF = 1, c_PROTEIN_GroTCF = 1, k_PROTEIN_Blimp1 = 1, c_PROTEIN_Blimp1 = 1, k_PROTEIN_Otx = 1, c_PROTEIN_Otx = 1, k_PROTEIN_Eve = 1, c_PROTEIN_Eve = 1, k_PROTEIN_nBTCF = 1, c_PROTEIN_nBTCF = 1
143. GENE_P_Kakapo_transcription: GENE_P_Kakapo [cell] => mRNA_P_Kakapo [cell]
   modifier: PROTEIN_P_Bra [cell] (raises the rate)
   rate = k_PROTEIN_Bra * PROTEIN_P_Bra / (c_PROTEIN_Bra + PROTEIN_P_Bra)
   with k_PROTEIN_Bra = 1, c_PROTEIN_Bra = 1
144. GENE_P_Lim_transcription: GENE_P_Lim [cell] => mRNA_P_Lim [cell]
   modifiers: PROTEIN_P_GataE [cell] (raises the rate), PROTEIN_P_Otx [cell] (raises the rate)
   rate = k_PROTEIN_GataE * PROTEIN_P_GataE / (c_PROTEIN_GataE + PROTEIN_P_GataE) + k_PROTEIN_Otx * PROTEIN_P_Otx / (c_PROTEIN_Otx + PROTEIN_P_Otx)
   with k_PROTEIN_Otx = 1, c_PROTEIN_Otx = 1, k_PROTEIN_GataE = 1, c_PROTEIN_GataE = 1
145. GENE_P_Msp130_transcription: GENE_P_Msp130 [cell] => mRNA_P_Msp130 [cell]
   modifiers: PROTEIN_P_Hnf6 [cell] (raises the rate), PROTEIN_P_FoxB [cell] (raises the rate), PROTEIN_P_Ets1 [cell] (raises the rate), PROTEIN_P_Alx1 [cell] (raises the rate), PROTEIN_P_Hex [cell] (raises the rate), PROTEIN_P_TBr [cell] (raises the rate), PROTEIN_P_Erg [cell] (raises the rate)
   rate = k_PROTEIN_Hnf6 * PROTEIN_P_Hnf6 / (c_PROTEIN_Hnf6 + PROTEIN_P_Hnf6) + k_PROTEIN_FoxB * PROTEIN_P_FoxB / (c_PROTEIN_FoxB + PROTEIN_P_FoxB) + k_PROTEIN_Ets1 * PROTEIN_P_Ets1 / (c_PROTEIN_Ets1 + PROTEIN_P_Ets1) + k_PROTEIN_Alx1 * PROTEIN_P_Alx1 / (c_PROTEIN_Alx1 + PROTEIN_P_Alx1) + k_PROTEIN_Hex * PROTEIN_P_Hex / (c_PROTEIN_Hex + PROTEIN_P_Hex) + k_PROTEIN_TBr * PROTEIN_P_TBr / (c_PROTEIN_TBr + PROTEIN_P_TBr) + k_PROTEIN_Erg * PROTEIN_P_Erg / (c_PROTEIN_Erg + PROTEIN_P_Erg)
   with k_PROTEIN_FoxB = 1, c_PROTEIN_FoxB = 1, k_PROTEIN_Hex = 1, c_PROTEIN_Hex = 1, k_PROTEIN_Alx1 = 1, c_PROTEIN_Alx1 = 1, k_PROTEIN_Erg = 1, c_PROTEIN_Erg = 1, k_PROTEIN_Ets1 = 1, c_PROTEIN_Ets1 = 1, k_PROTEIN_TBr = 1, c_PROTEIN_TBr = 1, k_PROTEIN_Hnf6 = 1, c_PROTEIN_Hnf6 = 1
146. GENE_P_MspL_transcription: GENE_P_MspL [cell] => mRNA_P_MspL [cell]
   modifiers: PROTEIN_P_Ets1 [cell] (raises the rate), PROTEIN_P_Alx1 [cell] (raises the rate), PROTEIN_P_VEGFSignal [cell] (raises the rate), PROTEIN_P_Hex [cell] (raises the rate), PROTEIN_P_Erg [cell] (raises the rate)
   rate = k_PROTEIN_Ets1 * PROTEIN_P_Ets1 / (c_PROTEIN_Ets1 + PROTEIN_P_Ets1) + k_PROTEIN_Alx1 * PROTEIN_P_Alx1 / (c_PROTEIN_Alx1 + PROTEIN_P_Alx1) + k_PROTEIN_VEGFSignal * PROTEIN_P_VEGFSignal / (c_PROTEIN_VEGFSignal + PROTEIN_P_VEGFSignal) + k_PROTEIN_Hex * PROTEIN_P_Hex / (c_PROTEIN_Hex + PROTEIN_P_Hex) + k_PROTEIN_Erg * PROTEIN_P_Erg / (c_PROTEIN_Erg + PROTEIN_P_Erg)
   with k_PROTEIN_Hex = 1, c_PROTEIN_Hex = 1, k_PROTEIN_Ets1 = 1, c_PROTEIN_Ets1 = 1, k_PROTEIN_VEGFSignal = 1, c_PROTEIN_VEGFSignal = 1, k_PROTEIN_Erg = 1, c_PROTEIN_Erg = 1, k_PROTEIN_Alx1 = 1, c_PROTEIN_Alx1 = 1
147. GENE_P_Not_transcription: GENE_P_Not [cell] => mRNA_P_Not [cell]
   modifier: PROTEIN_P_GataE [cell] (raises the rate)
   rate = k_PROTEIN_GataE * PROTEIN_P_GataE / (c_PROTEIN_GataE + PROTEIN_P_GataE)
   with k_PROTEIN_GataE = 1, c_PROTEIN_GataE = 1
148. GENE_P_Nrl_transcription: GENE_P_Nrl [cell] => mRNA_P_Nrl [cell]
   modifiers: PROTEIN_P_TBr [cell] (raises the rate), PROTEIN_P_UMANrl [cell] (raises the rate), PROTEIN_P_FoxN23 [cell] (raises the rate), PROTEIN_P_GataE [cell] (lowers the rate), PROTEIN_P_HesC [cell] (lowers the rate), PROTEIN_P_Tgif [cell] (lowers the rate)
   rate = (k_PROTEIN_TBr * PROTEIN_P_TBr / (c_PROTEIN_TBr + PROTEIN_P_TBr) + k_PROTEIN_UMANrl * PROTEIN_P_UMANrl / (c_PROTEIN_UMANrl + PROTEIN_P_UMANrl) + k_PROTEIN_FoxN23 * PROTEIN_P_FoxN23 / (c_PROTEIN_FoxN23 + PROTEIN_P_FoxN23)) * k_PROTEIN_GataE * c_PROTEIN_GataE / (c_PROTEIN_GataE + PROTEIN_P_GataE) * k_PROTEIN_HesC * c_PROTEIN_HesC / (c_PROTEIN_HesC + PROTEIN_P_HesC) * k_PROTEIN_Tgif * c_PROTEIN_Tgif / (c_PROTEIN_Tgif + PROTEIN_P_Tgif)
   with k_PROTEIN_HesC = 1, c_PROTEIN_HesC = 1, k_PROTEIN_Tgif = 1, c_PROTEIN_Tgif = 1, k_PROTEIN_TBr = 1, c_PROTEIN_TBr = 1, k_PROTEIN_UMANrl = 1, c_PROTEIN_UMANrl = 1, k_PROTEIN_FoxN23 = 1, c_PROTEIN_FoxN23 = 1, k_PROTEIN_GataE = 1, c_PROTEIN_GataE = 1
149. GENE_P_OrCt_transcription: GENE_P_OrCt [cell] => mRNA_P_OrCt [cell]
   modifiers: PROTEIN_P_Bra [cell] (raises the rate), PROTEIN_P_Hox [cell] (lowers the rate)
   rate = k_PROTEIN_Bra * PROTEIN_P_Bra / (c_PROTEIN_Bra + PROTEIN_P_Bra) * k_PROTEIN_Hox * c_PROTEIN_Hox / (c_PROTEIN_Hox + PROTEIN_P_Hox)
   with k_PROTEIN_Bra = 1, c_PROTEIN_Bra = 1, k_PROTEIN_Hox = 1, c_PROTEIN_Hox = 1
150. GENE_P_Otx_transcription: GENE_P_Otx [cell] => mRNA_P_Otx [cell]
   modifiers: PROTEIN_P_UVAOtx [cell] (raises the rate), PROTEIN_P_Blimp1 [cell] (raises the rate), PROTEIN_P_GataE [cell] (raises the rate), PROTEIN_P_Otx [cell] (raises the rate)
   rate = k_PROTEIN_UVAOtx * PROTEIN_P_UVAOtx / (c_PROTEIN_UVAOtx + PROTEIN_P_UVAOtx) + k_PROTEIN_Blimp1 * PROTEIN_P_Blimp1 / (c_PROTEIN_Blimp1 + PROTEIN_P_Blimp1) + k_PROTEIN_GataE * PROTEIN_P_GataE / (c_PROTEIN_GataE + PROTEIN_P_GataE) + k_PROTEIN_Otx * PROTEIN_P_Otx / (c_PROTEIN_Otx + PROTEIN_P_Otx)
   with k_PROTEIN_UVAOtx = 1, c_PROTEIN_UVAOtx = 1, k_PROTEIN_Otx = 1, c_PROTEIN_Otx = 1, k_PROTEIN_GataE = 1, c_PROTEIN_GataE = 1, k_PROTEIN_Blimp1 = 1, c_PROTEIN_Blimp1 = 1
151. GENE_P_Pks_transcription: GENE_P_Pks [cell] => mRNA_P_Pks [cell]
   modifiers: PROTEIN_P_Gcm [cell] (raises the rate), PROTEIN_P_GataE [cell] (raises the rate)
   rate = k_PROTEIN_Gcm * PROTEIN_P_Gcm / (c_PROTEIN_Gcm + PROTEIN_P_Gcm) + k_PROTEIN_GataE * PROTEIN_P_GataE / (c_PROTEIN_GataE + PROTEIN_P_GataE)
   with k_PROTEIN_GataE = 1, c_PROTEIN_GataE = 1, k_PROTEIN_Gcm = 1, c_PROTEIN_Gcm = 1
152. GENE_P_Pmar1_transcription: GENE_P_Pmar1 [cell] => mRNA_P_Pmar1 [cell]
   modifiers: PROTEIN_P_nBTCF [cell] (raises the rate), PROTEIN_P_Otx [cell] (raises the rate), PROTEIN_P_GroTCF [cell] (lowers the rate)
   rate = (k_PROTEIN_nBTCF * PROTEIN_P_nBTCF / (c_PROTEIN_nBTCF + PROTEIN_P_nBTCF) + k_PROTEIN_Otx * PROTEIN_P_Otx / (c_PROTEIN_Otx + PROTEIN_P_Otx)) * k_PROTEIN_GroTCF * c_PROTEIN_GroTCF / (c_PROTEIN_GroTCF + PROTEIN_P_GroTCF)
   with k_PROTEIN_GroTCF = 1, c_PROTEIN_GroTCF = 1, k_PROTEIN_Otx = 1, c_PROTEIN_Otx = 1, k_PROTEIN_nBTCF = 1, c_PROTEIN_nBTCF = 1
153. GENE_P_Sm27_transcription: GENE_P_Sm27 [cell] => mRNA_P_Sm27 [cell]
   modifiers: PROTEIN_P_Dri [cell] (raises the rate), PROTEIN_P_Hnf6 [cell] (raises the rate), PROTEIN_P_Ets1 [cell] (raises the rate), PROTEIN_P_Alx1 [cell] (raises the rate), PROTEIN_P_Tel [cell] (raises the rate), PROTEIN_P_Hex [cell] (raises the rate), PROTEIN_P_Erg [cell] (raises the rate)
   rate = k_PROTEIN_Dri * PROTEIN_P_Dri / (c_PROTEIN_Dri + PROTEIN_P_Dri) + k_PROTEIN_Hnf6 * PROTEIN_P_Hnf6 / (c_PROTEIN_Hnf6 + PROTEIN_P_Hnf6) + k_PROTEIN_Ets1 * PROTEIN_P_Ets1 / (c_PROTEIN_Ets1 + PROTEIN_P_Ets1) + k_PROTEIN_Alx1 * PROTEIN_P_Alx1 / (c_PROTEIN_Alx1 + PROTEIN_P_Alx1) + k_PROTEIN_Tel * PROTEIN_P_Tel / (c_PROTEIN_Tel + PROTEIN_P_Tel) + k_PROTEIN_Hex * PROTEIN_P_Hex / (c_PROTEIN_Hex + PROTEIN_P_Hex) + k_PROTEIN_Erg * PROTEIN_P_Erg / (c_PROTEIN_Erg + PROTEIN_P_Erg)
   with k_PROTEIN_Ets1 = 1, c_PROTEIN_Ets1 = 1, k_PROTEIN_Hex = 1, c_PROTEIN_Hex = 1, k_PROTEIN_Alx1 = 1, c_PROTEIN_Alx1 = 1, k_PROTEIN_Dri = 1, c_PROTEIN_Dri = 1, k_PROTEIN_Erg = 1, c_PROTEIN_Erg = 1, k_PROTEIN_Tel = 1, c_PROTEIN_Tel = 1, k_PROTEIN_Hnf6 = 1, c_PROTEIN_Hnf6 = 1
154. GENE_P_Sm30_transcription: GENE_P_Sm30 [cell] => mRNA_P_Sm30 [cell]
   modifier: PROTEIN_P_VEGFSignal [cell] (raises the rate)
   rate = k_PROTEIN_VEGFSignal * PROTEIN_P_VEGFSignal / (c_PROTEIN_VEGFSignal + PROTEIN_P_VEGFSignal)
   with k_PROTEIN_VEGFSignal = 1, c_PROTEIN_VEGFSignal = 1
155. GENE_P_Sm50_transcription: GENE_P_Sm50 [cell] => mRNA_P_Sm50 [cell]
   modifiers: PROTEIN_P_Dri [cell] (raises the rate), PROTEIN_P_Hnf6 [cell] (raises the rate), PROTEIN_P_Ets1 [cell] (raises the rate), PROTEIN_P_Alx1 [cell] (raises the rate), PROTEIN_P_Tel [cell] (raises the rate), PROTEIN_P_Hex [cell] (raises the rate), PROTEIN_P_Erg [cell] (raises the rate), PROTEIN_P_VEGFSignal [cell] (raises the rate)
   rate = k_PROTEIN_Dri * PROTEIN_P_Dri / (c_PROTEIN_Dri + PROTEIN_P_Dri) + k_PROTEIN_Hnf6 * PROTEIN_P_Hnf6 / (c_PROTEIN_Hnf6 + PROTEIN_P_Hnf6) + k_PROTEIN_Ets1 * PROTEIN_P_Ets1 / (c_PROTEIN_Ets1 + PROTEIN_P_Ets1) + k_PROTEIN_Alx1 * PROTEIN_P_Alx1 / (c_PROTEIN_Alx1 + PROTEIN_P_Alx1) + k_PROTEIN_Tel * PROTEIN_P_Tel / (c_PROTEIN_Tel + PROTEIN_P_Tel) + k_PROTEIN_Hex * PROTEIN_P_Hex / (c_PROTEIN_Hex + PROTEIN_P_Hex) + k_PROTEIN_Erg * PROTEIN_P_Erg / (c_PROTEIN_Erg + PROTEIN_P_Erg) + k_PROTEIN_VEGFSignal * PROTEIN_P_VEGFSignal / (c_PROTEIN_VEGFSignal + PROTEIN_P_VEGFSignal)
   with k_PROTEIN_Ets1 = 1, c_PROTEIN_Ets1 = 1, k_PROTEIN_Hex = 1, c_PROTEIN_Hex = 1, k_PROTEIN_Alx1 = 1, c_PROTEIN_Alx1 = 1, k_PROTEIN_Dri = 1, c_PROTEIN_Dri = 1, k_PROTEIN_Erg = 1, c_PROTEIN_Erg = 1, k_PROTEIN_VEGFSignal = 1, c_PROTEIN_VEGFSignal = 1, k_PROTEIN_Tel = 1, c_PROTEIN_Tel = 1, k_PROTEIN_Hnf6 = 1, c_PROTEIN_Hnf6 = 1
156. GENE_P_Snail_transcription: GENE_P_Snail [cell] => mRNA_P_Snail [cell]
   modifier: PROTEIN_P_Hex [cell] (raises the rate)
   rate = k_PROTEIN_Hex * PROTEIN_P_Hex / (c_PROTEIN_Hex + PROTEIN_P_Hex)
   with k_PROTEIN_Hex = 1, c_PROTEIN_Hex = 1
157. GENE_P_SoxB1_transcription: GENE_P_SoxB1 [cell] => mRNA_P_SoxB1 [cell]
   modifiers: PROTEIN_P_UbiqSoxB1 [cell] (raises the rate), PROTEIN_P_SoxB1 [cell] (lowers the rate)
   rate = k_PROTEIN_UbiqSoxB1 * PROTEIN_P_UbiqSoxB1 / (c_PROTEIN_UbiqSoxB1 + PROTEIN_P_UbiqSoxB1) * k_PROTEIN_SoxB1 * c_PROTEIN_SoxB1 / (c_PROTEIN_SoxB1 + PROTEIN_P_SoxB1)
   with k_PROTEIN_UbiqSoxB1 = 1, c_PROTEIN_UbiqSoxB1 = 1, k_PROTEIN_SoxB1 = 1, c_PROTEIN_SoxB1 = 1
158. GENE_P_SoxC_transcription: GENE_P_SoxC [cell] => mRNA_P_SoxC [cell]
   modifiers: PROTEIN_P_UbiqSoxC [cell] (raises the rate), PROTEIN_P_HesC [cell] (lowers the rate), PROTEIN_P_SoxC [cell] (lowers the rate)
   rate = k_PROTEIN_UbiqSoxC * PROTEIN_P_UbiqSoxC / (c_PROTEIN_UbiqSoxC + PROTEIN_P_UbiqSoxC) * k_PROTEIN_HesC * c_PROTEIN_HesC / (c_PROTEIN_HesC + PROTEIN_P_HesC) * k_PROTEIN_SoxC * c_PROTEIN_SoxC / (c_PROTEIN_SoxC + PROTEIN_P_SoxC)
   with k_PROTEIN_SoxC = 1, c_PROTEIN_SoxC = 1, k_PROTEIN_HesC = 1, c_PROTEIN_HesC = 1, k_PROTEIN_UbiqSoxC = 1, c_PROTEIN_UbiqSoxC = 1
159. GENE_P_SuTx_transcription: GENE_P_SuTx [cell] => mRNA_P_SuTx [cell]
   modifiers: PROTEIN_P_Gcm [cell] (raises the rate), PROTEIN_P_GataE [cell] (raises the rate)
   rate = k_PROTEIN_Gcm * PROTEIN_P_Gcm / (c_PROTEIN_Gcm + PROTEIN_P_Gcm) + k_PROTEIN_GataE * PROTEIN_P_GataE / (c_PROTEIN_GataE + PROTEIN_P_GataE)
   with k_PROTEIN_GataE = 1, c_PROTEIN_GataE = 1, k_PROTEIN_Gcm = 1, c_PROTEIN_Gcm = 1
160. GENE_P_TBr_transcription: GENE_P_TBr [cell] => mRNA_P_TBr [cell]
   modifiers: PROTEIN_P_Ets1 [cell] (raises the rate), PROTEIN_P_HesC [cell] (lowers the rate), PROTEIN_P_TBr [cell] (lowers the rate)
   rate = k_PROTEIN_Ets1 * PROTEIN_P_Ets1 / (c_PROTEIN_Ets1 + PROTEIN_P_Ets1) * k_PROTEIN_HesC * c_PROTEIN_HesC / (c_PROTEIN_HesC + PROTEIN_P_HesC) * k_PROTEIN_TBr * c_PROTEIN_TBr / (c_PROTEIN_TBr + PROTEIN_P_TBr)
   with k_PROTEIN_Ets1 = 1, c_PROTEIN_Ets1 = 1, k_PROTEIN_TBr = 1, c_PROTEIN_TBr = 1, k_PROTEIN_HesC = 1, c_PROTEIN_HesC = 1
161. GENE_P_Tel_transcription: GENE_P_Tel [cell] => mRNA_P_Tel [cell]
   modifiers: PROTEIN_P_UbiqTel [cell] (raises the rate), PROTEIN_P_Tel [cell] (lowers the rate), PROTEIN_P_HesC [cell] (lowers the rate)
   rate = k_PROTEIN_UbiqTel * PROTEIN_P_UbiqTel / (c_PROTEIN_UbiqTel + PROTEIN_P_UbiqTel) * k_PROTEIN_Tel * c_PROTEIN_Tel / (c_PROTEIN_Tel + PROTEIN_P_Tel) * k_PROTEIN_HesC * c_PROTEIN_HesC / (c_PROTEIN_HesC + PROTEIN_P_HesC)
   with k_PROTEIN_UbiqTel = 1, c_PROTEIN_UbiqTel = 1, k_PROTEIN_Tel = 1, c_PROTEIN_Tel = 1, k_PROTEIN_HesC = 1, c_PROTEIN_HesC = 1
162. GENE_P_Tgif_transcription: GENE_P_Tgif [cell] => mRNA_P_Tgif [cell]
   modifiers: PROTEIN_P_Tgif [cell] (raises the rate), PROTEIN_P_Ets1 [cell] (raises the rate), PROTEIN_P_Erg [cell] (raises the rate), PROTEIN_P_Hex [cell] (raises the rate)
   rate = k_PROTEIN_Tgif * PROTEIN_P_Tgif / (c_PROTEIN_Tgif + PROTEIN_P_Tgif) + k_PROTEIN_Ets1 * PROTEIN_P_Ets1 / (c_PROTEIN_Ets1 + PROTEIN_P_Ets1) + k_PROTEIN_Erg * PROTEIN_P_Erg / (c_PROTEIN_Erg + PROTEIN_P_Erg) + k_PROTEIN_Hex * PROTEIN_P_Hex / (c_PROTEIN_Hex + PROTEIN_P_Hex)
   with k_PROTEIN_Ets1 = 1, c_PROTEIN_Ets1 = 1, k_PROTEIN_Hex = 1, c_PROTEIN_Hex = 1, k_PROTEIN_Erg = 1, c_PROTEIN_Erg = 1, k_PROTEIN_Tgif = 1, c_PROTEIN_Tgif = 1
163. GENE_P_VEGFR_transcription: GENE_P_VEGFR [cell] => mRNA_P_VEGFR [cell]
   modifiers: PROTEIN_P_Alx1 [cell] (raises the rate), PROTEIN_P_Dri [cell] (raises the rate), PROTEIN_P_Ets1 [cell] (raises the rate), PROTEIN_P_Hex [cell] (raises the rate)
   rate = k_PROTEIN_Alx1 * PROTEIN_P_Alx1 / (c_PROTEIN_Alx1 + PROTEIN_P_Alx1) + k_PROTEIN_Dri * PROTEIN_P_Dri / (c_PROTEIN_Dri + PROTEIN_P_Dri) + k_PROTEIN_Ets1 * PROTEIN_P_Ets1 / (c_PROTEIN_Ets1 + PROTEIN_P_Ets1) + k_PROTEIN_Hex * PROTEIN_P_Hex / (c_PROTEIN_Hex + PROTEIN_P_Hex)
   with k_PROTEIN_Hex = 1, c_PROTEIN_Hex = 1, k_PROTEIN_Ets1 = 1, c_PROTEIN_Ets1 = 1, k_PROTEIN_Dri = 1, c_PROTEIN_Dri = 1, k_PROTEIN_Alx1 = 1, c_PROTEIN_Alx1 = 1
164. GENE_P_Wnt8_transcription: GENE_P_Wnt8 [cell] => mRNA_P_Wnt8 [cell]
   modifiers: PROTEIN_P_nBTCF [cell] (raises the rate), PROTEIN_P_Blimp1 [cell] (raises the rate), PROTEIN_P_GroTCF [cell] (lowers the rate)
   rate = (k_PROTEIN_nBTCF * PROTEIN_P_nBTCF / (c_PROTEIN_nBTCF + PROTEIN_P_nBTCF) + k_PROTEIN_Blimp1 * PROTEIN_P_Blimp1 / (c_PROTEIN_Blimp1 + PROTEIN_P_Blimp1)) * k_PROTEIN_GroTCF * c_PROTEIN_GroTCF / (c_PROTEIN_GroTCF + PROTEIN_P_GroTCF)
   with k_PROTEIN_GroTCF = 1, c_PROTEIN_GroTCF = 1, k_PROTEIN_Blimp1 = 1, c_PROTEIN_Blimp1 = 1, k_PROTEIN_nBTCF = 1, c_PROTEIN_nBTCF = 1
165. GENE_P_z13_transcription: GENE_P_z13 [cell] => mRNA_P_z13 [cell]
   modifiers: PROTEIN_P_nBTCF [cell] (raises the rate), PROTEIN_P_GroTCF [cell] (lowers the rate), PROTEIN_P_Hnf6 [cell] (lowers the rate)
   rate = k_PROTEIN_nBTCF * PROTEIN_P_nBTCF / (c_PROTEIN_nBTCF + PROTEIN_P_nBTCF) * k_PROTEIN_GroTCF * c_PROTEIN_GroTCF / (c_PROTEIN_GroTCF + PROTEIN_P_GroTCF) * k_PROTEIN_Hnf6 * c_PROTEIN_Hnf6 / (c_PROTEIN_Hnf6 + PROTEIN_P_Hnf6)
   with k_PROTEIN_GroTCF = 1, c_PROTEIN_GroTCF = 1, k_PROTEIN_nBTCF = 1, c_PROTEIN_nBTCF = 1, k_PROTEIN_Hnf6 = 1, c_PROTEIN_Hnf6 = 1
166. M_Gcad_Hill_Kinetic: PRE_M_Gcad [cell] => mRNA_M_Gcad [cell]
   rate = M_Gcad_S1 * P_Gcad_HillK * time^P_Gcad_HillH / (P_Gcad_theta1^P_Gcad_HillH + time^P_Gcad_HillH) + M_Gcad_S2 * P_Gcad_HillK * (1 - time^P_Gcad_HillH / (P_Gcad_theta2^P_Gcad_HillH + time^P_Gcad_HillH))
   with P_Gcad_HillH = 8, P_Gcad_HillK = 10, P_Gcad_theta1 = 1, P_Gcad_theta2 = 20
167. M_Notch_Hill_Kinetic: PRE_M_Notch [cell] => mRNA_M_Notch [cell]
   rate = M_Notch_S1 * P_Notch_HillK * time^P_Notch_HillH / (P_Notch_theta1^P_Notch_HillH + time^P_Notch_HillH) + M_Notch_S2 * P_Notch_HillK * (1 - time^P_Notch_HillH / (P_Notch_theta2^P_Notch_HillH + time^P_Notch_HillH))
   with P_Notch_HillH = 8, P_Notch_HillK = 10, P_Notch_theta1 = 1, P_Notch_theta2 = 30
168. M_Otx_Hill_Kinetic: PRE_M_Otx [cell] => mRNA_M_Otx [cell]
   rate = M_Otx_S1 * P_Otx_HillK * time^P_Otx_HillH / (P_Otx_theta1^P_Otx_HillH + time^P_Otx_HillH) + M_Otx_S2 * P_Otx_HillK * (1 - time^P_Otx_HillH / (P_Otx_theta2^P_Otx_HillH + time^P_Otx_HillH))
   with P_Otx_HillK = 10, P_Otx_HillH = 8, P_Otx_theta1 = 1, P_Otx_theta2 = 11
169. M_SoxB1_Hill_Kinetic: PRE_M_SoxB1 [cell] => mRNA_M_SoxB1 [cell]
   rate = M_SoxB1_S1 * P_SoxB1_HillK * time^P_SoxB1_HillH / (P_SoxB1_theta1^P_SoxB1_HillH + time^P_SoxB1_HillH) + M_SoxB1_S2 * P_SoxB1_HillK * (1 - time^P_SoxB1_HillH / (P_SoxB1_theta2^P_SoxB1_HillH + time^P_SoxB1_HillH))
   with P_SoxB1_theta1 = 1, P_SoxB1_theta2 = 14, P_SoxB1_HillK = 10, P_SoxB1_HillH = 8
170. M_SuH_Hill_Kinetic: PRE_M_SuH [cell] => mRNA_M_SuH [cell]
   rate = M_SuH_S1 * P_SuH_HillK * time^P_SuH_HillH / (P_SuH_theta1^P_SuH_HillH + time^P_SuH_HillH) + M_SuH_S2 * P_SuH_HillK * (1 - time^P_SuH_HillH / (P_SuH_theta2^P_SuH_HillH + time^P_SuH_HillH))
   with P_SuH_HillH = 8, P_SuH_HillK = 10, P_SuH_theta1 = 12, P_SuH_theta2 = 30

This is Kuhn2009_EndoMesodermNetwork (BioModels BIOMD0000000235).

Organism: Strongylocentrotus purpuratus
Publication: PMID 19698179
Annotated as: KEGG spu04310, KEGG spu04330, GO:0042663, GO:0060070, GO:0007219

This a model from the article:
Monte Carlo analysis of an ODE Model of the Sea Urchin Endomesoderm Network.
Kühn C, Wierling C, Kühn A, Klipp E, Panopoulou G, Lehrach H, Poustka AJ. BMC Syst Biol.2009 Aug 23;3:83. 19698179,
Abstract:
BACKGROUND: Gene Regulatory Networks (GRNs) control the differentiation, specification and function of cells at the genomic level. The levels of interactions within large GRNs are of enormous depth and complexity. Details about many GRNs are emerging, but in most cases it is unknown to what extent they control a given process, i.e. the grade of completeness is uncertain. This uncertainty stems from limited experimental data, which is the main bottleneck for creating detailed dynamical models of cellular processes. Parameter estimation for each node is often infeasible for very large GRNs. We propose a method, based on random parameter estimations through Monte-Carlo simulations to measure completeness grades of GRNs. RESULTS: We developed a heuristic to assess the completeness of large GRNs, using ODE simulations under different conditions and randomly sampled parameter sets to detect parameter-invariant effects of perturbations. To test this heuristic, we constructed the first ODE model of the whole sea urchin endomesoderm GRN, one of the best studied large GRNs. We find that nearly 48% of the parameter-invariant effects correspond with experimental data, which is 65% of the expected optimal agreement obtained from a submodel for which kinetic parameters were estimated and used for simulations. Randomized versions of the model reproduce only 23.5% of the experimental data. CONCLUSION: The method described in this paper enables an evaluation of network topologies of GRNs without requiring any parameter values. The benefit of this method is exemplified in the first mathematical analysis of the complete Endomesoderm Network Model. The predictions we provide deliver candidate nodes in the network that are likely to be erroneous or miss unknown connections, which may need additional experiments to improve the network topology. This mathematical model can serve as a scaffold for detailed and more realistic models. We propose that our method can be used to assess a completeness grade of any GRN. This could be especially useful for GRNs involved in human diseases, where often the amount of connectivity is unknown and/or many genes/interactions are missing.
The paper describes several models, Mi, i=1...n, where M0 correspond to the unperturbed model and all the others correspond to the perturbed model. This model is the unperturbed model. The model reproduces figure 5 of the reference publication. The figures were generated by running 1 simulation, whereas in the paper the plotted values are the means of 800 simulations using randomly samples parameter sets. Additional information from the Author: The parameter that were randomly samples are the transcription parameters c_Proteins... and k_Proteins. The parameter were sampled from a lognormal distribution with sigma = 1.5 and mu = 0.5 (part 5 of 10)